Cephabacin F3
KEGG compound C15824
Also called: Cephabacin

## Properties
* Formula: C32H51N11O13S
* Exact mass: 829.3389
* Mol weight: 829.8782
* Sequence: 0 Ala  1 Ala  2 Ala  3 Arg  4 Man
* Type: PKNRP
* Organism: Lysobacter lactamgenus
* Gene: 0 cpbK [UP:Q2XNF7]; 1-4 cpbI [UP:Q2XNF8]

## Cross-references
* PubChem: 47205149
* ChEBI: 80109
